Class: G protein-coupled receptor

Ligands:
1. Endogenous: T-kinin [KNG1|Kng2] (agonist, full agonist; pKi 5.2; human; PMID 10422787)
2. Endogenous: T-kinin [KNG1|Kng2] (agonist, full agonist; pKi 5.0-5.2; rat; PMID 10422787)
3. Endogenous: [des-Arg10]kallidin [KNG1] (agonist, full agonist, selective; pKi 9.6-10.0; human; PMID 9111052, 10422787, 9313952, 8735629)
4. Endogenous: [des-Arg9]bradykinin [KNG1|Kng1|Kng2] (agonist, full agonist; pKi 9.2; mouse; PMID 8856107)
5. Endogenous: [des-Arg9]bradykinin [KNG1|Kng1|Kng2] (agonist, full agonist; pKi 5.7-5.8; human; PMID 10422787, 9313952)
6. Endogenous: bradykinin [KNG1|Kng1|Kng2] (agonist, full agonist; pKi 5.1-5.3; rat; PMID 10422787)
7. Endogenous: bradykinin [KNG1|Kng1|Kng2] (agonist, full agonist; pKi 6.7; mouse; PMID 8856107)
8. Endogenous: bradykinin [KNG1|Kng1|Kng2] (agonist, full agonist; pKi 4.0; human; PMID 9111052)
9. Endogenous: kallidin [KNG1] (agonist, full agonist; pKi 7.0-8.9; human; PMID 9111052, 10422787, 9313952)
10. Approved drug: icatibant (antagonist; pKi 6.1-6.4; rat; PMID 10422787)
11. Approved drug: icatibant (antagonist; pKi 6.4-7.0; human; PMID 10422787, 9313952)
12. D-Lys0-[des-Arg10]kallidin (agonist, full agonist; pKi 9.5; human; PMID 9111052)
13. Lys-kallidin (agonist, full agonist; pKi 6.7-6.9; human; PMID 9111052)
14. Met-Lys-bradykinin (agonist, full agonist; pIC50 7.1; human; PMID 8063797)
15. NG29 (agonist, full agonist, selective; pIC50 9.5; human; PMID 26565554)
16. [D-Lys1,des-Arg10]kallidin (agonist, full agonist; pKi 7.4-7.6; human; PMID 9111052)
17. [3H]Lys-[des-Arg9]BK (agonist, full agonist; pKd 9.4; human)
18. [Leu8,des-Arg9]bradykinin (agonist, partial agonist; pEC50 7.3; mouse; PMID 9276157)
19. [Sar,D-Phe8,des-Arg9]bradykinin (agonist, full agonist; pKi 7.1-7.4; rat; PMID 10422787)
20. [Sar,D-Phe8,des-Arg9]bradykinin (agonist, full agonist, selective; pKi 5.7; human; PMID 10422787, 8996175)
21. [des-Arg10]kallidin [KNG1] (agonist, full agonist; pKi 8.7-8.9; rat; PMID 10422787)
22. [des-Arg10]kallidin [KNG1] (agonist, full agonist; pKi 8.8; mouse; PMID 8856107)
23. [des-Arg11]T-kinin (agonist, full agonist; pKi 7.2-7.5; rat; PMID 10422787)
24. [des-Arg11]T-kinin (agonist, full agonist; pKi 5.7-5.9; human; PMID 10422787)
25. [des-Phe9,des-Arg10]kallidin (agonist, full agonist; pKi 6.1-6.2; human; PMID 9111052)
26. [des-Pro8,des-Phe9,des-Arg10]kallidin (agonist, full agonist; pKi 5.8-5.9; human; PMID 9111052)
27. kallidin [KNG1] (agonist, full agonist; pKi 6.3; mouse; PMID 8856107, 8302267)
28. kallidin [KNG1] (agonist, full agonist; pKi 6.5-6.6; rat; PMID 10422787)
29. Ac-Lys-[MeAla6,Leu8,des-Arg9]bradykinin (antagonist; pKi 6.2; human; PMID 9276157)
30. B-10356 (antagonist; pKi 8.8-10.2; human; PMID 16368899)
31. B-9430 (antagonist; pKi 6.6; mouse; PMID 9276157)
32. B-9430 (antagonist; pKi 7.9; human; PMID 9276157, 8856115)
33. B-9430 (antagonist; pA2 6.1; mouse; PMID 9650825)
34. B-9430 (antagonist; pA2 7.7; human; PMID 9650825)
35. B-9858 (antagonist; pA2 9.2; human; PMID 9650825)
36. B-9858 (antagonist; pKi 8.4-8.7; rat; PMID 10422787)
37. B-9858 (antagonist; pKi 8.7-10.4; human; PMID 10422787, 9276157, 8995263)
38. B-9858 (antagonist; pKi 8.3; mouse; PMID 9276157)
39. B-9958 (antagonist, selective; pKi 9.2-10.3; human; PMID 16368899, 9650825)
40. JMV1431 (antagonist; pKi 7.1; human; PMID 10882364)
41. NPC 17731 (antagonist; pKi 6.9; human; PMID 8995263)
42. NPC 18565 (antagonist; pKi 10.2; human; PMID 8995263)
43. NVP-SAA164 (antagonist; pKi 7.9-8.1; human; PMID 15685199, 15341478)
44. PS020990 (antagonist; pKi 8.2; human; PMID 10596850)
45. R-715 (antagonist; pKi 7.4; mouse; PMID 9276157)
46. R-715 (antagonist, selective; pA2 8.5; human; PMID 8901831)
47. R-715 (antagonist; pA2 7.0; mouse; PMID 8834490)
48. R-715 (antagonist, selective; pKi 9.2; human; PMID 9276157)
49. R-954 (antagonist, selective; pA2 8.6; human; PMID 24361511)
50. SSR240612 (antagonist, selective; pKi 9.1-9.2; human; PMID 14747609)
51. [125I]Hpp-desArg10HOE140 (antagonist; pKd 10.0; human; PMID 12025957, 16689671)
52. [125I]Hpp-desArg10HOE140 (antagonist; pKd 10.0; human)
53. [3H]Lys-[Leu8][des-Arg9]BK (antagonist; human)
54. [Leu8,des-Arg9]bradykinin (antagonist; pKi 7.4-7.7; rat; PMID 10422787)
55. [Leu8,des-Arg9]bradykinin (antagonist; pKi 5.8-7.2; human; PMID 9111052, 8063797, 10422787, 9313952, 9203620)
56. [Leu8,des-Arg9]bradykinin (antagonist; pKi 8.4; mouse; PMID 8856107)
57. [Leu8,des-Arg9]bradykinin (antagonist; pA2 6.9; mouse; PMID 8834490)
58. [Leu9,des-Arg10]kallidin (antagonist; pA2 7.0; mouse; PMID 8834490)
59. [Leu9,des-Arg10]kallidin (antagonist; pKi 8.1; mouse; PMID 8856107)
60. [Leu9,des-Arg10]kallidin (antagonist, selective; pKi 9.1-9.3; human; PMID 9111052, 9313952)
61. [Leu9,des-Arg10]kallidin (antagonist; pIC50 8.9; human; PMID 8063797)
62. [des-Arg10]icatibant (antagonist; pKi 7.4-7.6; rat; PMID 10422787)
63. [des-Arg10]icatibant (antagonist; pKi 6.6-8.4; human; PMID 10422787, 9313952)
64. [des-Arg10]icatibant (antagonist; pKi 7.6; mouse; PMID 8856107)
65. [des-Arg10]icatibant (antagonist; pA2 7.2; mouse; PMID 9650825)
66. chroman 28 (antagonist; pIC50 8.5; human; PMID 17243660)
67. chroman 28 (antagonist; pIC50 8.3-8.5; rat; PMID 17243660)
68. compound 11 [PMID: 12812482] (antagonist; pKi 10.5; human; PMID 12812482)
69. compound 11 [PMID: 12812482] (antagonist; pKi 7.2; rat; PMID 12812482)
70. compound 12 [PMID: 12723943] (antagonist; pKi 9.0; rat; PMID 12723943)
71. compound 12 [PMID: 12723943] (antagonist; pKi 9.2; human; PMID 12723943)

Rank order of potency: [des-Arg10]kallidin > [des-Arg9]bradykinin = kallidin > bradykinin (Human)
Rank order of potency: [des-Arg10]kallidin > [des-Arg9]bradykinin = kallidin > bradykinin (Mouse)
Rank order of potency: [des-Arg10]kallidin > [des-Arg9]bradykinin = kallidin > bradykinin (Rat)

Target: B1 receptor
Family: Bradykinin receptors
Genes: human BDKRB1; mouse Bdkrb1; rat Bdkrb1